Curated chemical-gene interactions, Comparative Toxicogenomics Database
Organism: Homo sapiens

Interactions in context:
- DPP4 protein results in increased cleavage of the compound (PMID 17287297)
- [UAMC00132 results in decreased activity of [DPP9 protein co-treated with DPP8 protein]] which results in decreased cleavage of the compound (PMID 17287297)

Compound: glycylproline 4-nitroanilide (MeSH C042892)
